Relations of Homo sapiens MASTL in PhosphoSitePlus, through Pathway Commons

MASTL controls phosphorylation of ARPP19 [PMID 16674116, 17494752, 17924679, 18088087, 18212344, 18669648 and 43 more]; ENSA [PMID 16674116, 17494752, 17924679, 18088087, 18212344, 18669648 and 43 more].
MASTL has its phosphorylation controlled by AKT1 [PMID 32123010]; CDK1 [PMID 16600872, 18669648, 18691976, 19276368, 20068231, 21444715 and 7 more]; CDK2 [PMID 18669648, 19276368, 20068231, 24391510].